# PdxQ regulon

Organism: Mycobacterium abscessus ATCC 19977
Source: RegPrecise 3
Regulator type: Transcription factor
Size: 2 genes in 2 operons
Method: comparative genomics reconstruction; positions are relative to the first gene's start codon

Regulated operons:
- PF00892. Site: ACTGCTACCAT-(15)-ATAGTAGCGCT at -40 (score 9). Genes: PF00892 (MAB_0811): Permease of the drug/metabolite transporter (DMT) superfamily.
- pdxQ. Site: AGCGCTACTAT-(15)-ATGGTAGCAGT at -46 (score 9). Genes: pdxQ (MAB_0810c): Transcriptional regulator, GntR/MocR family.

Biological process: Pyridoxine/pyridoxal homeostasis; Metabolite transport
Effector: Pyridoxal-5-phosphate
Regulator family: GntR/MocR
Regulator locus tag: MAB_0810c
Regulog: PdxQ - Mycobacteriaceae
